Organisms with evidence: Escherichia coli K-12 substr. MG1655
Source: MetaCyc
The source copy stores no step order; order and directions below are inferred from shared metabolites.

Reaction steps:
1. methylglyoxal + NADPH + H+ => (S)-lactaldehyde + NADP+ (EC 1.1.1.283)
   enzyme: NADPH-dependent methylglyoxal reductase [Saccharomyces cerevisiae], encoded by GRE2 (YOL151W)
   enzyme: methylglyoxal reductase [Bacillus subtilis], encoded by yvgN (BSU33400)
   enzyme: methylglyoxal reductase (NADPH-dependent), gene not recorded; activated by L-dithiothreitol, 2-mercaptoethanol, glutathione; inhibited by Co2+, p-chloromercuribenzoate, Ni2+, Cu2+, Zn2+
2. (S)-lactaldehyde + NAD+ + H2O => (S)-lactate + NADH + 2 H+ (EC 1.2.1.22)
   enzyme: L-lactaldehyde dehydrogenase [Chloroflexus aurantiacus J-10-fl], encoded by rhaEW (A9WGG0)
   enzyme: lactaldehyde dehydrogenase [Bacillus subtilis], encoded by rhaEW (BSU31220)
   enzyme: NAD+ L-lactaldehyde dehydrogenase [Scheffersomyces stipitis], encoded by LADH (A3LNE3)
   enzyme: L-lactaldehyde dehydrogenase, gene not recorded
   enzyme: lactaldehyde dehydrogenase [Escherichia coli], encoded by aldA (b1415); activated by a sulfhydryl group; inhibited by (S)-lactaldehyde, iodoacetate, Cu2+, NADH; located in cytosol
   enzyme: lactaldehyde dehydrogenase [Methanocaldococcus jannaschii], encoded by MJ1411; inhibited by iodoacetamide, N-ethylmaleimide
   enzyme: L-lactaldehyde dehydrogenase [Azotobacter vinelandii DJ], encoded by ladh (C1DMY3)
3. an electron-transfer quinone [out] + (S)-lactate => an electron-transfer quinol [out] + pyruvate (EC 1.1.5.M6)
   enzyme: L-lactate dehydrogenase [Escherichia coli], encoded by lldD (b3605); cofactors: FMN; activated by a phospholipid; inhibited by 2-hydroxy-3-butynoate; located in inner membrane (sensu Gram-negative Bacteria)

Genes (8): GRE2, yvgN, rhaEW, LADH, aldA, MJ1411, ladh, lldD

This is the pathway methylglyoxal degradation IV

Identifier: PWY-5459
Pathway class: Methylglyoxal Detoxification
Part of: superpathway of methylglyoxal degradation
Sub-pathways: L-lactaldehyde degradation (aerobic)
Linked pathways: methylglyoxal -> methylglyoxal synthase -> L-threonine degradation III (to methylglyoxal); pyruvate -> pyruvate decarboxylation to acetyl CoA I
Expected taxonomic range: Bacteria
References: PMID 3276516, 10597025, 3896793, 2663129

Summary:
General Background

Methylglyoxal is produced in small amounts during glycolysis (via dihydroxyacetone phosphate), fatty acid metabolism (via acetone), and protein metabolism (via aminoacetone). Methylglyoxal is highly toxic, most likely as a result of its interaction with protein side chains (see [PMID 10597025] for a review). There are several pathways for the detoxification of methylglyoxal, based on different enzymes that are able to convert methylglyoxal to less toxic compounds. These enzymes include glyoxalase enzymes, methylglyoxal reductases, aldose reductases, aldehyde reductases and methylglyoxal dehydrogenases.

About This Pathway

In this pathway, which has been characterized in Escherichia coli K-12, methylglyoxal is reduced to lactaldehyde by the enzyme methylglyoxal reductase [Saikusa87]. (S)-lactaldehyde is then reduced to (S)-lactate which is finally converted to pyruvate and joins the pool of central metobolites [PMID 2663129].

Methylglyoxal reductases have been characterized in bacteria [Saikusa87] and fungi [PMID 3896793, 3276516]. Some of the enzymes are NADP-linked, while others are NAD-linked. Two variants of this pathway have been entered in MetaCyc to reflect the different biochemistry of the last enzyme, L-lactate dehydrogenase. The Escherichia coli K-12 enzyme encoded by gene lldD uses an unidentified electron acceptor (see methylglyoxal degradation IV), while the Saccharomyces cerevisiae enzyme uses an an oxidized c-type cytochrome (see methylglyoxal degradation V).

methylglyoxal degradation VI is a similar pathway based on methylglyoxal reductases that are specific for the D form of lactaldehyde.
